Organism: Fusobacterium nucleatum subsp. nucleatum (strain ATCC 25586 / DSM 15643 / BCRC 10681 / CIP 101130 / JCM 8532 / KCTC 2640 / LMG 13131 / VPI 4355)

Member: 2-dehydro-3-deoxyphosphooctonate aldolase, gene kdsA (FN1224), UniProt Q8RE91, EC 2.5.1.55
  D-arabinose 5-phosphate + phosphoenolpyruvate + H2O = 3-deoxy-alpha-D-manno-2-octulosonate-8-phosphate + phosphate [RHEA:14053]
  Location: Cytoplasm
  Evidence for the pathway: by sequence model
Member: 3-deoxy-manno-octulosonate cytidylyltransferase, gene kdsB (FN0807), UniProt Q8RFA8, EC 2.7.7.38
  3-deoxy-alpha-D-manno-oct-2-ulosonate + CTP = CMP-3-deoxy-beta-D-manno-octulosonate + diphosphate [RHEA:23448]
  Location: Cytoplasm
  Evidence for the pathway: by sequence model

Pathway: lipopolysaccharide biosynthesis (bacterial outer membrane biogenesis) in Fusobacterium nucleatum subsp. nucleatum (strain ATCC 25586 / DSM 15643 / BCRC 10681 / CIP 101130 / JCM 8532 / KCTC 2640 / LMG 13131 / VPI 4355).
